A biosynthetic gene cluster
Organism: Aspergillus terreus NIH2624 (NCBI taxon 341663)
Biosynthetic class: NRPS, Type I
Locus: CH476597.1, positions 2146060-2164193. Evidence linking the locus to the compound: Knock-out studies
Annotation: completeness unknown, quality questionable.

Genes, in cluster order
- ATEG_03561 (EAU36835.1): predicted protein
- ATEG_03562 (EAU36836.1): conserved hypothetical protein
- ATEG_03563 (EAU36837.1): predicted protein. predicted role: biosynthetic; domain order AMP-binding - PP-binding - Thioesterase
- ATEG_03564 (EAU36838.1): predicted protein
- ATEG_03565 (EAU36839.1): predicted protein
- ATEG_03566 (EAU36840.1): predicted protein

Assembly line
Module Unk01 on ATEG_03563 (NRPS type1): adenylation selecting 4-hydroxyphenylpyruvic acid [Structure-based inference [PMID 27133313]]

References: PMID 27133313, doi:10.1039/d2ra08133d

This cluster makes aspulvinone E (MIBiG BGC0002348).

Compounds
- aspulvinone E: SMILES C1=CC(=CC=C1/C=C\2/C(=C(C(=O)O2)C3=CC=C(C=C3)O)O)O; bioactivity: antiviral at 39.93 micromolar; database ids npatlas:NPA001618